Automatic matches of the figure's words to Homo sapiens gene names (unchecked): LRG1, SMAD5, SMAD1, SMAD4, ENG, SMAD2, SMAD3, ROCK1, TF, RUNX1, EGFR, EGF, JAK2, STAT3, CTNNB1

Caption: LRG1 signalling pathways. Simplified schematic representation of generic signalling pathways known, or speculated, to be modulated by LRG1 in a cell-specific manner. LRG1 likely modifies cell behaviour both directly, by altering the cell transcriptome, and indirectly by interfering with intermediate steps of the signalling cascades. LRG1 has been mainly described as a modifier of the TGFβ canonical pathway. While promoting pathogenic angiogenesis in endothelial cells through the ALK1-Smad1/5/8 pathway [, ], LRG1 may also modulate the ALK5-Smad2/3 arm to favour the formation of myofibroblasts [, ] and Th17 lymphocytes [], thus sustaining fibrosis and inflammation, as well as glioma cell migration []. TGFβ non-canonical signalling is also likely to mediate some of the LRG1-driven biological functions including neutrophil activation and wound healing via AKT [, ], as well as the modulation of stem/cancer cell phenotype via ROCK1 [] and p38/MAPK [, ]. Activation of the TGFβ-related transcription factors HIF-1α [] and RUNX1 [] has also been associated with LRG1 pro-oncogenic functions, although the specific upstream pathways subject to LRG1 modification in this context remain to be formally clarified. Additional transduction factors involved in LRG1 signalling include (i) EGFR which promotes pancreatic cancer cell malignancy through p38/MAPK [], dissemination of melanoma cells [] and cornea repair through STAT3 []; (ii) the IL-6/STAT3 axis which modulates neutrophil chemotaxis []; (iii) Wnt/βcatenin which, in the heart, inhibit fibroblast proliferation and migration []. Further investigations are needed to address whether LRG1 modulates the activity of other receptor-mediated signalling pathways including BMPs, and whether other receptors may also be directly or indirectly affected by LRG1. BMP bone morphogenic protein, EC endothelial cell, FBS fibroblast, EMT epithelial-mesenchymal transition, FZD Frizzled, TF transcription factor, NET neutrophil extracellular trap
Paper: LRG1: an emerging player in disease pathogenesis. Carlotta Camilli, et al. J Biomed Sci. 2022;29:6. PMC8781713, F6
Pathway figure: LRG1: an emerging player in disease pathogenesis
